Pioglitazone Drug Metabolism Action Pathway (PW145221)

Organism: Homo sapiens
Category: Drug Action

Compounds and other labels in the diagram:
Pioglitazone